Pcca (MGI:MGI:97499)
GO-CAM causal activity model. Organism: Mus musculus.

Annotated activities:
- Pcca has propionyl-CoA carboxylase activity [PMID 11461925]
Other statements:
- Pcca (located in mitochondrion (part of brain)) [PMID 14651853]
- Pcca (located in mitochondrion (part of heart)) [PMID 14651853]
- Pcca (located in mitochondrion (part of liver)) [PMID 14651853]
- Pcca (located in mitochondrion (part of metanephros)) [PMID 14651853]
- Pcca (located in mitochondrion) [PMID 18614015]